PTPN13 (protein tyrosine phosphatase, non-receptor type 13 (APO-1/CD95 (Fas)-associated phosphatase))
Signalling relations curated in SPIKE. Organism: Homo sapiens.

- Downstream: PTPN13 inhibits (-) pid_m_201619_FASLG/FAS/FADD/FAF1/Caspase 8, acting on FADD. Generated from PID catalysis pid_i_200472_inhibitor_1 and reaction (pid_i_200472)

http://pid.nci.nih.gov/search/pathway_landing.shtml?what=graphic&jpg=on&pathway_id=100167&source=2&output-format=graphic&ppage=1&genes_a=5783
- Downstream: PTPN13 inhibits (-) pid_m_201618_FASLG/FAS/FADD/FAF1/Caspase 10, acting on CASP10. Generated from PID catalysis pid_i_200467_inhibitor_1 and reaction (pid_i_200467) [Krammer ph 2000, PMID 11048730] [Wang 2002, PMID 11864613]
- Downstream: PTPN13 inhibits (-) FAS by transcription regulation [Jin 2005, PMID 15725726]
- Interacts with: PKN2 [PMID 11356191]; PLEKHA2 [PMID 14516276]; PLEKHA1 [PMID 14516276]; NFKBIA (Y2H) [PMID 14743216, 17145710]; TAP1 (IP) [PMID 10918185]; GRB2 [PMID 17474147]; PDCD10 (Y2H) [PMID 17657516]; TRIP6 (IP) [PMID 16713569]